HSD3B2, hydroxy-delta-5-steroid dehydrogenase, 3 beta- and steroid delta-isomerase 2 (Homo sapiens)
============================================================

Lipid-related gene in the LIPID MAPS Proteome Database (LMP002194). Gene ID 3284. UniProt P26439.

Synonyms: HSD3B; HSDB; SDR11E2
Alternate names: 3 beta-hydroxysteroid dehydrogenase/Delta 5-->4-isomerase type 2; 3-beta-HSD II; 3 beta-HSD type II; progesterone reductase; delta 5-delta 4-isomerase type II; 3-beta-HSD adrenal and gonadal type; 3-beta-hydroxy-5-ene steroid dehydrogenase; 3-beta-hydroxy-Delta(5)-steroid dehydrogenase; short chain dehydrogenase/reductase family 11E, member 2; 3 beta-hydroxysteroid dehydrogenase/Delta 5-->4-isomerase type II; 3 beta-hydroxysteroid dehydrogenase type II, delta 5-delta 4-isomerase type II, 3 beta-HSD type II
Map Location: 1p13.1
EC Number: 1.1.1.145
Summary: The protein encoded by this gene is a bifunctional enzyme that catalyzes the oxidative conversion of delta(5)-ene-3-beta-hydroxy steroid, and the oxidative conversion of ketosteroids. It plays a crucial role in the biosynthesis of all classes of hormonal steroids. This gene is predominantly expressed in the adrenals and the gonads. Mutations in this gene are associated with 3-beta-hydroxysteroid dehydrogenase, type II, deficiency. Alternatively spliced transcript variants have been found for this gene. [provided by RefSeq, Oct 2009]
Catalytic Activity: A 3-beta-hydroxy-Delta(5)-steroid + NAD(+) = a 3-oxo-Delta(5)-steroid + NADH.
Catalytic Activity: A 3-oxo-Delta(5)-steroid = a 3-oxo-Delta(4)- steroid.
Disease: Adrenal hyperplasia 2 (AH2) [MIM
Disease: Note=Mild HSD3B2 deficiency in hyperandrogenic females is associated with characteristic traits of polycystic ovary syndrome, such as insulin resistance and luteinizing hormone hypersecretion.
Function: 3-beta-HSD is a bifunctional enzyme, that catalyzes the oxidative conversion of Delta(5)-ene-3-beta-hydroxy steroid, and the oxidative conversion of ketosteroids. The 3-beta-HSD enzymatic system plays a crucial role in the biosynthesis of all classes of hormonal steroids.
Pathway: Lipid metabolism; steroid biosynthesis.
Similarity: Belongs to the 3-beta-HSD family.
Subcellular Location: Endoplasmic reticulum membrane; Single-pass membrane protein. Mitochondrion membrane; Single-pass membrane protein.
Tissue Specificity: Expressed in adrenal gland, testis and ovary.
KEGG pathways: Ovarian steroidogenesis; Steroid hormone biosynthesis
GO function: 3-beta-hydroxy-delta5-steroid dehydrogenase activity (IDA); steroid delta-isomerase activity (IDA)
GO process: androgen biosynthetic process (TAS); glucocorticoid biosynthetic process (TAS); mineralocorticoid biosynthetic process (TAS); small molecule metabolic process (TAS); steroid biosynthetic process (IDA); steroid metabolic process (TAS)
GO component: endoplasmic reticulum (NAS); endoplasmic reticulum membrane (TAS); integral component of membrane (NAS); mitochondrial inner membrane (ISS); mitochondrial intermembrane space (ISS); mitochondrial membrane (NAS); smooth endoplasmic reticulum membrane (ISS)
Domains: 3-beta hydroxysteroid dehydrogenase/isomerase; NAD(P)-binding domain